Causal activity model. Organism: Danio rerio.

1. activity of gpx3 [PMID 35042540]
   is causally upstream of or within swimming behavior [PMID 35042540]

Gene products: gpx3

Model: Swimming behavior enabled by gpx3 Drer